Organism: Homo sapiens
Source: CORUM
Cell line: Jurkat T cells, HEK293 cells
Purification: anti tag coimmunoprecipitation
Reference: PMID 15469846

Subunits (3):
- APBB1IP (amyloid beta precursor protein binding family B member 1 interacting protein): Amyloid beta A4 precursor protein-binding family B member 1-interacting protein
- PFN1 (profilin 1): Profilin-1
- RAP1A (RAP1A, member of RAS oncogene family): Ras-related protein Rap-1A

Complex: APBB1IP-PFN1-RAP1A complex
The results indicate that RIAM can function as a link between Rap1-GTP and the actin regulator Profilin either by direct RIAM binding to Profilin or by RIAM recruitment of Ena/VASP-Profilin complexes.
Synonyms: RIAM-Rap1-GTP-profilin complex
Functions: cell adhesion; actin cytoskeleton organization
